# Landomycin A
KEGG compound C18822

Properties:
* Formula: C55H74O22
* Exact mass: 1086.4672
* Mol weight: 1087.16

Reactions:
* Landomycin B <=> Landomycin A (R09362)

Pathways:
* Biosynthesis of type II polyketide products (map01057)

Classification:
* Lipids > PK  Polyketides > PK08 Angucyclines
* Secondary metabolites in pathway maps [br08011.html] > Biosynthetic pathways and modules of secondary metabolites

Cross-references:
* PubChem: 124489496
